slc34a2a (ZFIN:ZDB-GENE-000524-1)
GO-CAM causal activity model. Organism: Danio rerio.

Annotated activities:
- slc34a2a has high-affinity phosphate:sodium symporter activity [PMID 27784684]
- slc34a2a acts causally upstream of or within phosphate ion transport [PMID 10517802]
- slc34a2a has sodium:phosphate symporter activity [PMID 10517802]
Other statements:
- slc34a2a (located in apical plasma membrane) [PMID 12488247]
- slc34a2a (located in plasma membrane) [PMID 27784684]